Pathway figure: Müller glia cell reprogramming and retina regeneration
Paper: Müller glia cell reprogramming and retina regeneration. Daniel Goldman. Nat Rev Neurosci. ;15(7):431-442. PMC4249724, F4
Automatic matches of the figure's words to Homo sapiens gene names (unchecked): CTNNB1, IGF1, HBEGF, STAT3

Caption: Retina regeneration requires the activation of a variety of signaling cascades. This diversity of signaling may reflect the variety of injuries and signaling molecules that stimulate retina regeneration. Signaling pathways that have been shown to regulate retina regeneration are indicated by solid arrows, while those indirectly implicated or hypothesized to be involved are indicated by dashed arrows. Secreted factors that regulate Müller glia proliferation are indicated outside the cell (those impacting Müller glia proliferation in birds/mammals–, but not yet tested in zebrafish are annotated with a question mark). Arrows pointing to the top half of the nucleus represent pathways that stimulate/maintain Müller glia differentiation/quiescence, while arrows pointing to the bottom half of the nucleus represent pathways that impact Müller glia reprogramming and proliferation. Wnts are secreted lipid-modified glycoproteins that bind Frizzled family receptors to regulate β-catenin stabilization. Dkk (Dickkopf) is a secreted Wnt signaling antagonist. Dvl (Dishevled) is a cytoplasmic phosphoprotein acting downstream of Wnt receptors. Gsk3β (glycogen synthase kinase 3β) regulates β-catenin stabilization by phosphorylation. β-catenin regulates cell adhesion and gene expression. Insulin and Igf-1 (insulin-like growth factor 1) are secreted proteins that bind tyrosine kinase receptors that signal via Irs (insulin receptor signaling protein), an adapter protein that couples insulin and Igf-1 receptor to PI3K (phosphoinositide 3-kinase) and Akt (protein kinase B) activation. Hbegf (heparin binding epidermal-like growth factor) is a transmembrane protein that undergoes ectodomain shedding. It is a member of the Egf family of growth factor ligands and acts via epidermal growth factor receptors. Fgfs (Fibroblast growth factors) are secreted growth factors that bind to fibroblast growth factor receptors. Egf and Fgf receptors are tyrosine kinase receptors that signal via Mapk (mitogen activated protein kinase) and Erk (extracellular signal regulated kinase). Cytokines are secreted proteins that often signal through receptors that lack intrinsic tyrosine kinase activity. Cytokine receptors are often coupled to Jak (Janus kinase) activation. Jak proteins are non-receptor tyrosine kinases that transduce cytokine-mediated signals by phosphorylating Stat proteins (signal transducers and activators of transcription). Tgfβ (Transforming growth factor-beta) is a secreted protein that signals via the Smad pathway to alter gene expression. let-7 is a microRNA that is a posttranscriptional regulator of RNA expression. Lin28 is a RNA binding protein that regulates let-7 microRNA expression. Tnfα (tumor necrosis factor alpha) is a secreted cytokine that acts via TNF receptors to regulate cell signaling and gene expression. Delta-Notch signaling is mediated by single pass trans-membrane proteins expressed on adjacent cells. ECM (extracellular matrix) can signal via transmembrane integrin receptors to regulate cell function.
